Organism: Homo sapiens
Category: Drug Action

Compounds and other labels in the diagram:
Minaprine

Pathway: Minaprine Drug Metabolism Action Pathway (PW144912)